Malonyl-CoA biosynthesis in Fusobacterium nucleatum subsp. nucleatum (strain ATCC 25586 / DSM 15643 / BCRC 10681 / CIP 101130 / JCM 8532 / KCTC 2640 / LMG 13131 / VPI 4355)

Class: Lipid metabolism

Sub-pathway: malonyl-CoA from acetyl-CoA
Step 1 of 1: Acetyl-coenzyme A carboxylase carboxyl transferase subunit alpha, gene accA (FN0409), UniProt Q8RG99, EC 2.1.3.15
  N(6)-carboxybiotinyl-L-lysyl-[protein] + acetyl-CoA = N(6)-biotinyl-L-lysyl-[protein] + malonyl-CoA [RHEA:54728]
  Location: Cytoplasm
  Function: Component of the acetyl coenzyme A carboxylase (ACC) complex. First, biotin carboxylase catalyzes the carboxylation of biotin on its carrier protein (BCCP) and then the CO(2) group is transferred by the carboxyltransferase to acetyl-CoA to form malonyl-CoA.
  Evidence for the pathway: by sequence model
Step 1 of 1: Acetyl-coenzyme A carboxylase carboxyl transferase subunit beta, gene accD (FN0408), UniProt Q8RGA0, EC 2.1.3.15
  N(6)-carboxybiotinyl-L-lysyl-[protein] + acetyl-CoA = N(6)-biotinyl-L-lysyl-[protein] + malonyl-CoA [RHEA:54728]
  Cofactors: Zn(2+)
  Location: Cytoplasm
  Function: Component of the acetyl coenzyme A carboxylase (ACC) complex. Biotin carboxylase (BC) catalyzes the carboxylation of biotin on its carrier protein (BCCP) and then the CO(2) group is transferred by the transcarboxylase to acetyl-CoA to form malonyl-CoA.
  Evidence for the pathway: by sequence model
